GABRA4 (Homo sapiens): relations recorded in Comparative Toxicogenomics Database
Pathway Commons computed the links between genes from records about chemicals. Many just mean that two genes share a chemical or a treatment in the cited papers.

GABRA4 has its state changed by ABAT [PMID 18762200, 29038840]; AKR1C3 [PMID 25463305, 29038840]; ESR1 [PMID 18762200, 19211896, 29038840]; GAD1 [PMID 9634146, 11875278, 12376704, 15368530, 15571623, 18762200 and 1 more]; SLC6A1 [PMID 15981712, 18762200, 21748804, 28621878, 29038840]; SLC6A11 [PMID 18762200, 21748804, 29038840]; SLC6A13 [PMID 18762200, 21748804, 29038840]; SRD5A1 [PMID 12957225, 25463305, 29038840].
GABRA4 is affected by 17beta-estradiol [PMID 16000229]; 3alpha-hydroxy-5beta-pregnan-20-one [PMID 29038840]; 8-Br-cAMP [PMID 22079614]; Resveratrol [PMID 23557933]; S-(1,2-dichlorovinyl)-L-cysteine [PMID 35811015]; arsenite(3-) [PMID 23974009]; atrazine [PMID 22378314]; benzamide [PMID 18762200]; benzo[a]pyrene [PMID 27901495]; delta-hexachlorocyclohexane [PMID 11156579]; doxorubicin [PMID 29803840]; felbamate [PMID 17056029]; fipronil [PMID 29038840]; gamma-aminobutyric acid [PMID 18762200, 29038840]; isotretinoin [PMID 20436886]; lipopolysaccharide [PMID 35811015]; niclosamide [PMID 36318118]; picrotoxinin [PMID 29038840].
GABRA4 is in a complex with GABRB1; GABRB2 [PMID 14681455, 18790874]; GABRB3 [PMID 14681455, 18790874, 35355020]; GABRD [PMID 14681455, 18790874, 35355020]; GABRG2.